Drug: Bakumondoto extract (JP19)
KEGG drug D07030
Also called: Bakumondoto

Properties
* Component: Ophiopogon tuber, Pinellia tuber, Oryzae semen, Jujube, Glycyrrhiza, Ginseng

Efficacy
* Antiasthmatic, Anti-inflammatory, Antitussive, Expectorant

Classification
* Therapeutic category of drugs in Japan > 5  Crude drugs and Chinese medicine formulations > 52  Traditional Chinese medicines > 520  Traditional Chinese medicines > 5200  Traditional Chinese medicines
* Classification of Japanese OTC drugs > Kampo preparations > 78 Kampo formulas (210 formulas)
* Risk category of Japanese OTC drugs > Second-class OTC drugs > TCM formulas > Bakumondoto
* Traditional Chinese Medicine in Japan > Formulas > Formulas for replenishing Ying > Formulas for replenishing Ying
* Traditional Chinese Medicine in Japan > Formulas > Formulas for dampness > Cough suppressant and expectorant formulas
* Drugs listed in the Japanese Pharmacopoeia > Crude drugs

Comment
* Therapeutic category: 5200
* Product: D07030<JP>

Cross-references
* PubChem: 51091372
